5-azidoepibatidine
organism not stated, Comparative Toxicogenomics Database, MeSH C476378

5-azidoepibatidine binds to protein:
- CHRNA7 (PMID 12565964)

Interactions in context:
- 5-azidoepibatidine binds to [CHRNA2 protein co-treated with CHRNB2 protein] (PMID 12565964)
